EC 3.4.21.10, acrosin (SABIO-RK enzyme)
Other names: acrosomal proteinase; acrozonase; alpha-acrosin; beta-acrosin; upsilon-acrosin; acrosomal protease; acrosin amidase
Class: Hydrolases > Acting on peptide bonds (peptide hydrolases) > Serine endopeptidases

Reactions measured:
- H2O + Bz-Arg-p-nitroanilide <-> 4-Nitroaniline + N-Benzoyl-L-arginine